ACVR1
Type: protein
Organism: Homo sapiens
Identifier: Q04771
Protein name: Activin receptor type-1

Targets:
1. ACVR1 up-regulates SMAD5 (indirect). PMID 10564272
2. ACVR1 down-regulates the activity of AKT (protein family) (indirect). PMID 18801898
3. ACVR1 down-regulates the activity of AKT1 (indirect). PMID 18801898
4. ACVR1 up-regulates the activity of VPS39 by binding. PMID 12941698
5. ACVR1 is a component of ACVR1/BMPR2 (complex). PMID 7791754
6. ACVR1 up-regulates AMOT/MPP5/INADL/LIN7C (complex) by phosphorylation. PMID 9748228
7. ACVR1 up-regulates the activity of SMAD1 by phosphorylation at Ser465, Ser463. PMID 9748228
8. ACVR1 up-regulates SMAD1 by phosphorylation. PMID 9748228
9. ACVR1 up-regulates SMAD5 by phosphorylation. PMID 9748228